Organism: Corynebacterium jeikeium (strain K411)

Sub-pathway: L-valine from pyruvate
Step 2 of 4: Ketol-acid reductoisomerase (NADP(+)), gene ilvC (jk1298), UniProt Q4JUN9, EC 1.1.1.86
  (2R)-2,3-dihydroxy-3-methylbutanoate + NADP(+) = (2S)-2-acetolactate + NADPH + H(+) [RHEA:22068]
  (2R,3R)-2,3-dihydroxy-3-methylpentanoate + NADP(+) = (S)-2-ethyl-2-hydroxy-3-oxobutanoate + NADPH + H(+) [RHEA:13493]
  Cofactors: Mg(2+)
  Function: Involved in the biosynthesis of branched-chain amino acids (BCAA). Catalyzes an alkyl-migration followed by a ketol-acid reduction of (S)-2-acetolactate (S2AL) to yield (R)-2,3-dihydroxy-isovalerate. In the isomerase reaction, S2AL is rearranged via a Mg-dependent methyl migration to produce 3-hydroxy-3-methyl-2-ketobutyrate (HMKB). In the reductase reaction, this 2-ketoacid undergoes a metal-dependent reduction by NADPH to yield (R)-2,3-dihydroxy-isovalerate.
  Evidence for the pathway: by sequence model
Step 3 of 4: Dihydroxy-acid dehydratase, gene ilvD (jk1303), UniProt Q4JUN3, EC 4.2.1.9
  (2R)-2,3-dihydroxy-3-methylbutanoate => 3-methyl-2-oxobutanoate + H2O [RHEA:24809]
  (2R,3R)-2,3-dihydroxy-3-methylpentanoate => (S)-3-methyl-2-oxopentanoate + H2O [RHEA:27694]
  Cofactors: [2Fe-2S] cluster, Mg(2+)
  Evidence for the pathway: by sequence model

Pathway: L-valine biosynthesis (amino-acid biosynthesis) in Corynebacterium jeikeium (strain K411).
